Organism: Vibrio vulnificus CMCP6
Source: RegPrecise 3
Regulator type: Transcription factor
Regulation mode: repressor
Size: 5 genes in 2 operons
Method: comparative genomics reconstruction; positions are relative to the first gene's start codon

Regulated operons:
- nrdD-nrdG. Sites: CCACAATATATAGTGC at -92 (score 5.2); TAACCCTATATAGTGT at -61 (score 4.8). Genes: nrdD (VV20337): Ribonucleotide reductase of class III (anaerobic), large subunit (EC 1.17.4.2); nrdG (VV20336): Ribonucleotide reductase of class III (anaerobic), activating protein (EC 1.97.1.4).
- nrdA-nrdB-yfaE. Sites: CCCCTATATGTTGTGT at -134 (score 5.6); CTACAATATGTAGATA at -113 (score 4.1). Genes: nrdA (VV1_3041): Ribonucleotide reductase of class Ia (aerobic), alpha subunit (EC 1.17.4.1); nrdB (VV1_3042): Ribonucleotide reductase of class Ia (aerobic), beta subunit (EC 1.17.4.1); yfaE (VV1_3043): Ferredoxin.

Regulon: NrdR regulon
Biological process: Deoxyribonucleotide biosynthesis
Effector: Deoxyribonucleotides
Regulator family: NrdR
Regulator locus tag: VV1_0324
Regulog: NrdR - Vibrionales
